Curated chemical-gene interactions, Comparative Toxicogenomics Database
Organism: Mus musculus

Interactions in context:
- the compound inhibits the reaction [Quartz results in increased secretion of IL1A protein] (PMID 36840754)
- the compound inhibits the reaction [tricalcium phosphate results in increased phosphorylation of MLKL protein] (PMID 37678662)
- the compound inhibits the reaction [tricalcium phosphate results in increased phosphorylation of RIPK1 protein] (PMID 37678662)
- the compound inhibits the reaction [tricalcium phosphate results in increased phosphorylation of RIPK3 protein] (PMID 37678662)

Effects on cell and tissue processes:
- the compound inhibits the reaction [tricalcium phosphate results in increased positive regulation of necroptotic process], in Bone and Bones, Osteocytes, Cell Line (PMID 37678662)

Compound: N-(4-(N-(3-methoxypyrazin-2-yl)sulfamoyl)phenyl)-3-(5-nitrothiophene-2-yl)acrylamide (MeSH C570695)
